RAB3IP: pathway-derived functional interactions
Reactome functional interaction network. Organism: Homo sapiens.

- RAB3IP acts on [catalysis, same complex] RAB8A.
- RAB3IP acts on [catalysis] CHM, CHML, GDI1, GDI2.
- RAB3IP is functionally linked, without direction, to [same complex, shared input] ACTR1A, AHI1, AKAP9, ALMS1, ASAP1, B9D1, B9D2, BBIP1, BBS1, BBS2, BBS4, BBS5, BBS7, BBS9, C2CD3, CC2D2A, CDK1, CDK5RAP2, CEP131, CEP135, CEP152, CEP162, CEP164, CEP192, CEP250, CEP290, CEP41, CEP43, CEP57, CEP63, CEP70, CEP72, CEP76, CEP78, CEP83, CEP89, CETN2, CKAP5, CLASP1, CNTRL, CPAP, CSNK1D, CSNK1E, DCTN1, DCTN2, DCTN3, DYNC1H1, DYNC1I2, DYNLL1, EXOC1, EXOC2, EXOC3, EXOC4, EXOC5, EXOC6, EXOC7, EXOC8, FBF1, HAUS1, HAUS2, HAUS3, HAUS4, HAUS5, HAUS6, HAUS7, HAUS8, HSP90AA1, IQCB1, KIF24, MAPRE1, MARK4, MKS1, NDE1, NEDD1, NEK2, NINL, NPHP1, NPHP4, ODF2, OFD1, PAFAH1B1, PCM1, PCNT, PKD1, PLK1, PLK4, PPP2R1A, PRKACA, PRKAR2B, RAB11A, RAB11FIP3, RHO, RPGRIP1L, SCLT1, SDCCAG8, SFI1, SSNA1, TCTN1, TCTN2, TCTN3, TMEM216, TMEM67, TTBK2, TTC8, TUBA1A, TUBA4A, TUBB, TUBB4A, TUBB4B, TUBG1, YWHAE, YWHAG.
- RAB3IP is functionally linked, without direction, to [same complex] CNGA2, CNGA4, CNGB1.